EC 4.2.3.163: (+)-corvol ether B synthase

Reaction catalysed:
- (2E,6E)-farnesyl diphosphate + H2O = (+)-corvol ether B + diphosphate
Comments:
- The enzyme, which forms the sesquiterpene (+)-corvol ether B, has been reported from the bacterium Kitasatospora setae.
Class: Lyases (EC 4.-.-.-) > Carbon-oxygen lyases (EC 4.2.-.-) > Acting on phosphates (EC 4.2.3.-)
Rhea reactions: (2E,6E)-farnesyl diphosphate + H2O = (+)-corvol ether B + diphosphate (RHEA:53644)
Cofactors recorded on its proteins: Mg(2+) (6)
Pathways recorded on its proteins:
- Secondary metabolite biosynthesis; terpenoid biosynthesis (1)

Swiss-Prot proteins (6 in 5 organisms):
- Kitasatospora setae (strain ATCC 33774 / DSM 43861 / JCM 3304 / KCC A-0304 / NBRC 14216 / KM-6054) (Streptomyces setae): KSE_12950 (E4N7E5)
- Metarhizium acridum (strain CQMa 102): MAC_05714 (E9E766)
- Metarhizium brunneum (strain ARSEF 3297): MBR_10393 (A0A0B4FWC3), MBR_09977 (A0A0B4G3Q7)
- Metarhizium guizhouense (strain ARSEF 977): MGU_11447 (A0A0B4GN88)
- Metarhizium majus (strain ARSEF 297): MAJ_08936 (A0A0B4IF96)
